MNXR198310: Cytosine deaminase

Reaction: uracil (MNXM1368456) + NH4(+) (MNXM729302) = H(+) (MNXM1) + cytosine (MNXM761) + H2O (WATER)
Mass and charge balanced.
Compounds:
- uracil (MNXM1368456; chebi:17568), C4H4N2O2, charge 0, SMILES O=C1C=CNC(=O)N1
- NH4(+) (MNXM729302; chebi:28938), H4N, charge 1, SMILES [H][N+]([H])([H])[H]
- H(+) (MNXM1; mnx:PROTON), H, charge 1, SMILES [H+]
- cytosine (MNXM761; chebi:16040), C4H5N3O, charge 0, SMILES NC1=NC(=O)NC=C1
- H2O (WATER; mnx:WATER), H2O, charge 0, SMILES [H]O[H]
EC numbers: 3.5.4.1 (cytosine deaminase)

The same reaction in each source database:
- BiGG CSND (Cytosine deaminase): Ammonium + Uracil = Cytosine + H+ + H2O H2O
- BiGG CSND_1 (Cytosine deaminase): Uracil + Ammonia = Cytosine + H2O H2O
- KEGG R00974 (cytosine aminohydrolase): Cytosine + H2O <=> Uracil + Ammonia
- MetaCyc CYTDEAM-RXN: cytosine + H2O + H+ => uracil + ammonium
- Rhea 20605: cytosine + H2O + H(+) = uracil + NH4(+)
- VMH CSND: Water + h + cytosine => Ammonium + uracil
